Reaction: pheophorbide-a,ferredoxin:oxygen oxidoreductase (biladiene-forming)
KEGG reaction R08921

## Equation
Pheophorbide a + 2 Reduced ferredoxin + 2 H+ + Oxygen <=> Red chlorophyll catabolite + 2 Oxidized ferredoxin

## Compounds
Oxygen (C00007, O2)
H+ (C00080, H)
Reduced ferredoxin (C00138)
Oxidized ferredoxin (C00139)
Pheophorbide a (C18021, C35H36N4O5)
Red chlorophyll catabolite (C18022, C35H38N4O7)

## Substrate-product pairs
Pheophorbide a / Red chlorophyll catabolite (RC03394)

## Pathways
Porphyrin metabolism (map00860)
Biosynthesis of secondary metabolites (map01110)

## Enzymes
pheophorbide a oxygenase (EC 1.14.15.17)

## Orthologs
pheophorbide a oxygenase (PAO, ACD1, K13071): Arabidopsis ACD1

## Comment
two-step reaction (see R11227+R11228)

## Cross-references
RHEA: 48143
